Organism: Corynebacterium aurimucosum ATCC 700975
Source: RegPrecise 3
Regulator type: Transcription factor
Regulation mode: repressor
Size: 4 genes in 2 operons
Method: comparative genomics reconstruction; positions are relative to the first gene's start codon

Regulated operons:
- bioY-bioM-bioN. Site: CTTGAACAGTGTTCAAA at 3 (score 5.6). Genes: bioY (cauri_1503): Substrate-specific component BioY of biotin ECF transporter; bioM (cauri_1504): ATPase component BioM of energizing module of biotin ECF transporter; bioN (cauri_1505): Transmembrane component BioN of energizing module of biotin ECF transporter.
- bioB. Site: CTTGAACGGTGTTCAAG at -30 (score 6). Genes: bioB (cauri_0069): biotin synthase.

Regulon: BioQ regulon
Biological process: Biotin biosynthesis
Effector: Biotin
Regulator family: TetR
Regulator locus tag: cauri_1629
Regulog: BioQ - Actinomycetales
